# codV-clpQY-codY

Organism: Bacillus subtilis 168
Source: DBTBS 4.1

Genes
Genes Synonyms Direction Genome position Function COG ID
codV
+ 1687187..1688101 COG4974L
clpQ codW + 1688114..1688659 COG5405O
clpY codX + 1688676..1690079 COG1220O
codY
+ 1690119..1690898 COG4465K

Operon evidence: plasmid integrations and in-frame deletion mutations
Reference: Slack FJ, et al. (1995)

Promoters

Binding factor Regulation Location Absolute position Binding seq.(cis-element) Experimental evidence
SigA Promoter -43:+6 1687120..1687168 GTATTGATTGCAACCTGAGCGCGATTTGTGATACCATTTAAAAGCCCTT Slack FJ, et al. (1995): PE

Terminator

Terminator sequence Absolute position Position from stop codon Free energy [kcal/mol] Downstream of
AAAAAGAACCCTTTTTGAGGGTTCTTTTTTTATTTCAAA
     >>>>>>>>   <<<<<<<<
1690908..1690926
10..28
-12.2
codY
